Organism: Bos taurus
Type: enzyme
General function: Involved in glutathione transferase activity

## Associated metabolites
Glutathione

Protein: GSTM2 protein (gene GSTM2, UniProt A5PKM0, BMDBP02681)